Tricarboxylic acid cycle in Vibrio cholerae serotype O1 (strain ATCC 39541 / Classical Ogawa 395 / O395)

Class: Carbohydrate metabolism

Sub-pathway: succinate from succinyl-CoA (ligase route)
Step 1 of 1: Succinate--CoA ligase [ADP-forming] subunit beta, gene sucC (VC0395_A1671), UniProt A5F6G6, EC 6.2.1.5
  succinyl-CoA + ADP + phosphate => succinate + ATP + CoA [RHEA:17661]
  succinyl-CoA + GDP + phosphate => GTP + succinate + CoA [RHEA:22120]
  Cofactors: Mg(2+)
  Evidence for the pathway: by sequence model
